Complex: AGTR2-TIMP3 complex
Species: Homo sapiens
Database: CORUM
Description: The TIMP3-AGTR2 complex formation additively inhibits tumourigenesis in cells by inhibiting phosphorylated Akt and eNOS, which are critical signalling molecules in the cell death pathway. Moreover, these interactions were found to potently regulate anti-angiogenic and antitumour effects (PMID: 18344519).
Functions: G protein-coupled receptor signaling pathway; negative regulation of angiogenesis
Disease: Angiogenesis, the sprouting of new blood vessels from pre-existing vasculature, is a crucial process in tumour pathogenesis and invasive tumour growth, as well as in the development, wound repair, and the reproduction processes. Thus, angiogenesis-based therapies are viewed as promising modalities for the treatment of cancer. In tumours, angiogenesis is essential for growth and progression because it enables the supply of oxygen and nutrients to the growing tumour (PMID: 18344519).
Cell line: SKOV-3 ovarian cancer cells; HEK 293 cells
Purification: coimmunoprecipitation
Reference: PMID 18344519

Subunits (2):
- TIMP3 (TIMP metallopeptidase inhibitor 3): Metalloproteinase inhibitor 3
- AGTR2 (angiotensin II receptor type 2): Type-2 angiotensin II receptor
